A glycan

Properties
* Mass: 2119 (Cer)
* Composition: (Gal)4 (GalNAc)2 (Glc)1 (GlcNAc)3 (LFuc)2 (Cer)1

Classification
* Glycan epitopes [br08111.html]

This glycan is (Gal)4 (GalNAc)2 (Glc)1 (GlcNAc)3 (LFuc)2 (Cer)1.
KEGG glycan G11934

Cross-references
* CCSD
* GlyTouCan: G32816HT
* JCGGDB: JCGG-STR009192
* GlycoEpitope: EP0257
